N(7)-methylguanine-tRNA biosynthesis in Rhodopseudomonas palustris (strain ATCC BAA-98 / CGA009)

Class: tRNA modification

Member: tRNA (guanine-N(7)-)-methyltransferase, gene trmB (RPA0442), UniProt Q6NCM9, EC 2.1.1.33
  guanosine(46) in tRNA + S-adenosyl-L-methionine = N(7)-methylguanosine(46) in tRNA + S-adenosyl-L-homocysteine [RHEA:42708]
  Evidence for the pathway: by sequence model
